Caption: Coumarin biosynthetic pathway in P. praeruptorum. Solid arrows indicate enzymatic reactions that have been experimentally characterized, whereas dashed arrows represent putative or multi-step conversions that remain to be fully elucidated. Enzymes are shown in blue
Paper: Quality formation in Peucedanum praeruptorum dunn: metabolite biosynthesis, geoherbal variation, and early bolting regulation. Rubing Chen, et al. Front Plant Sci. 2026 Apr 28;17(NA). PMC13161050, F4
Pathway figure: Coumarin biosynthetic pathway in P
